Organism: Phenylobacterium zucineum (strain HLK1)

Sub-pathway: (S)-tetrahydrodipicolinate from L-aspartate
Step 3 of 4: 4-hydroxy-tetrahydrodipicolinate synthase, gene dapA (PHZ_c1890), UniProt B4RCW4, EC 4.3.3.7
  L-aspartate 4-semialdehyde + pyruvate = (2S,4S)-4-hydroxy-2,3,4,5-tetrahydrodipicolinate + H2O + H(+) [RHEA:34171]
  Location: Cytoplasm
  Function: Catalyzes the condensation of (S)-aspartate-beta-semialdehyde [(S)-ASA] and pyruvate to 4-hydroxy-tetrahydrodipicolinate (HTPA).
  Evidence for the pathway: by sequence model

Sub-pathway: LL-2,6-diaminopimelate from (S)-tetrahydrodipicolinate (succinylase route)
Step 3 of 3: Succinyl-diaminopimelate desuccinylase, gene dapE (PHZ_c0379), UniProt B4RDU4, EC 3.5.1.18
  N-succinyl-(2S,6S)-2,6-diaminopimelate + H2O = (2S,6S)-2,6-diaminopimelate + succinate [RHEA:22608]
  Cofactors: Zn(2+), Co(2+)
  Function: Catalyzes the hydrolysis of N-succinyl-L,L-diaminopimelic acid (SDAP), forming succinate and LL-2,6-diaminopimelate (DAP), an intermediate involved in the bacterial biosynthesis of lysine and meso-diaminopimelic acid, an essential component of bacterial cell walls.
  Evidence for the pathway: by sequence model

Sub-pathway: DL-2,6-diaminopimelate from LL-2,6-diaminopimelate
Step 1 of 1: Diaminopimelate epimerase, gene dapF (PHZ_c0127), UniProt B4RCE2, EC 5.1.1.7
  (2S,6S)-2,6-diaminopimelate = meso-2,6-diaminopimelate [RHEA:15393]
  Location: Cytoplasm
  Evidence for the pathway: by sequence model

Pathway: L-lysine biosynthesis via DAP pathway (amino-acid biosynthesis) in Phenylobacterium zucineum (strain HLK1).
